TSPOAP1
Type: protein
Organism: Homo sapiens
Identifier: O95153
Protein name: Peripheral-type benzodiazepine receptor-associated protein 1

Targets:
1. TSPOAP1 down-regulates the activity of RIMS1 by binding. PMID 11988172
2. TSPOAP1 down-regulates the activity of RIMS2 by binding. PMID 11988172
3. TSPOAP1 down-regulates the activity of RIMS3 by binding. PMID 11988172